MNXR110058: glycoprotein-fucosylgalactoside alpha-N-acetylgalactosaminyltransferase

Reaction: UDP (MNXM1102130) + Type IIIAb (MNXM13383) = UDP-N-acetyl-D-galactosamine (MNXM730213) + G00074 (MNXM9284)
Not balanced or not checked.
Compounds:
- UDP (MNXM1102130; keggG:G10619)
- Type IIIAb (MNXM13383; keggG:G00075)
- UDP-N-acetyl-D-galactosamine (MNXM730213; keggG:G10611)
- G00074 (MNXM9284; keggG:G00074)
EC numbers: 2.4.1.40 (glycoprotein-fucosylgalactoside alpha-N-acetylgalactosaminyltransferase)

The same reaction in each source database:
- KEGG R06191: UDP-N-acetyl-D-galactosamine + G00074 <=> UDP + Type IIIAb
